tfap2c (ZFIN:ZDB-GENE-041212-61)
GO-CAM causal activity model. Organism: Danio rerio.

Annotated activities:
- tfap2c acts causally upstream of or within neural crest cell fate specification [PMID 20885782]
- tfap2c acts causally upstream of or within otic placode formation [PMID 23078916]
- tfap2c acts causally upstream of or within olfactory placode development [PMID 23078916]
- tfap2c acts causally upstream of or within ectodermal placode development [PMID 23078916]
- tfap2c acts causally upstream of or within neural crest cell development [PMID 22241841]
- tfap2c acts causally upstream of or within ectodermal placode formation [PMID 20885782]